MNXR94814: 2-Oxobutanoate transport (transport mechanism unknown - evidence from biolog data)

Reaction: 2-oxobutanoate (MNXM159) [side 1] = 2-oxobutanoate (MNXM159) [side 2]
Mass and charge balanced. Transport between compartments.
Compounds:
- 2-oxobutanoate (MNXM159; chebi:16763), C4H5O3, charge -1, SMILES CCC(=O)C(=O)[O-]

The same reaction in each source database:
- BiGG 2OBUT_Et (2-Oxobutanoate transport (transport mechanism unknown - evidence from biolog data)): 2-Oxobutanoate [cytosol] = 2-Oxobutanoate [extracellular]
- BiGG 2OBUTt_h (2-Oxobutanoate transport, chloroplast): 2-Oxobutanoate [chloroplast] = 2-Oxobutanoate [cytosol]
- BiGG 2OBUTtex (2-oxobutanoate transport via diffusion (extracellular to periplasm)): 2-Oxobutanoate [periplasm] = 2-Oxobutanoate [extracellular]
- BiGG 2OBUTtm (2obut transporter mitochondrial): 2-Oxobutanoate [mitochondrion] = 2-Oxobutanoate [cytosol]
- BiGG EX_2obut_e (2-Oxobutanoate exchange): 2-Oxobutanoate [model boundary] = 2-Oxobutanoate [extracellular]
- MetaCyc TRANS-RXN0-558: 2-oxobutanoate [outside] => 2-oxobutanoate [inside]
- SABIO-RK 12475: 2-Oxobutyrate [inside] <=> 2-Oxobutyrate [outside]
- ModelSEED rxn13195 (2obut transporter (mitochondrial); 2OBUTtm; 2obut transporter): 2-Oxobutyrate [inside] = 2-Oxobutyrate [outside]
- ModelSEED rxn29351 (TRANS-RXNAVI-26408.ce.brachyexp.2-OXOBUTANOATE_2-OXOBUTANOATE; 2obut transporter): 2-Oxobutyrate [outside] = 2-Oxobutyrate [inside]
- VMH 2OBUTtex: 2-Oxobutanoate [extracellular] => 2-Oxobutanoate [periplasm]
